Pentedrone
KEGG compound C22784
Also called: 2-Methylamino-1-phenylpentan-1-one

Properties:
- Formula: C12H17NO
- Exact mass: 191.1310
- Mol weight: 191.27

Classification:
- Narcotics and psychotropics in Japan [br08308.html] > Narcotics by Cabinet Order Article 1 (163 substances)

Cross-references:
- CAS: 879722-57-3
- PubChem: 497620139
